# 10,11-Epoxy-3-geranylgeranylindole <=> Emindole SB
KEGG reaction R10352

Equation
10,11-Epoxy-3-geranylgeranylindole <=> Emindole SB

Compounds
* 10,11-Epoxy-3-geranylgeranylindole (C20526, C28H39NO)
* Emindole SB (C20527, C28H39NO)

Substrate-product pairs
* 10,11-Epoxy-3-geranylgeranylindole / Emindole SB (RC03135)

Pathways
* Indole diterpene alkaloid biosynthesis (map00403)
* Metabolic pathways (map01100)
* Biosynthesis of secondary metabolites (map01110)

Modules
* Paspaline biosynthesis, geranylgeranyl-PP + indoleglycerol phosphate => paspaline (M00661)

Orthologs
* paspaline synthase (PAXB, ATMB, K18387)

Comment
* cyclase
